Diethylnitrosamine (part 9 of 18)
Rattus norvegicus, Comparative Toxicogenomics Database, MeSH D004052

- [Diethylnitrosamine co-treated with Thioacetamide] results in increased expression of HSP90AA1 mRNA (PMID 28943392)
- [Diethylnitrosamine co-treated with Clofibric Acid] affects the expression of HSP90AB1 mRNA (PMID 17602206)
- [Diethylnitrosamine co-treated with kojic acid co-treated with Diethylnitrosamine] results in decreased expression of HSP90AB1 mRNA (PMID 18544905)
- [Diethylnitrosamine co-treated with kojic acid] results in increased expression of HSP90AB1 mRNA (PMID 18544905)
- [Diethylnitrosamine co-treated with beta-Naphthoflavone] results in increased expression of HSPA1A mRNA (PMID 18164116)
- [Diethylnitrosamine co-treated with kojic acid co-treated with Diethylnitrosamine] results in decreased expression of HSPA1A mRNA (PMID 18544905)
- [Diethylnitrosamine co-treated with kojic acid] results in increased expression of HSPA1A mRNA (PMID 18544905)
- [Diethylnitrosamine co-treated with caffeic acid phenethyl ester] results in decreased expression of HSPA2 mRNA (PMID 20360939)
- [Diethylnitrosamine co-treated with kojic acid co-treated with Diethylnitrosamine] results in decreased expression of HSPA5 mRNA (PMID 18544905)
- [Diethylnitrosamine co-treated with caffeic acid phenethyl ester] results in decreased expression of HSPB1 mRNA (PMID 20360939)
- [Diethylnitrosamine co-treated with kojic acid co-treated with Diethylnitrosamine] results in decreased expression of HSPB1 mRNA (PMID 18544905)
- [Diethylnitrosamine co-treated with beta-Naphthoflavone] results in increased expression of HSPB2 mRNA (PMID 18164116)
- [Diethylnitrosamine co-treated with caffeic acid phenethyl ester] results in decreased expression of HSPB2 mRNA (PMID 20360939)
- [Diethylnitrosamine co-treated with Clofibric Acid] affects the expression of HSPBAP1 mRNA (PMID 17602206)
- [Diethylnitrosamine co-treated with kojic acid co-treated with Diethylnitrosamine] results in decreased expression of HSPD1 mRNA (PMID 18544905)
- [Diethylnitrosamine co-treated with Clofibric Acid] affects the expression of HSPE1 mRNA (PMID 17602206)
- [Diethylnitrosamine co-treated with kojic acid co-treated with Diethylnitrosamine] results in decreased expression of HSPE1 mRNA (PMID 18544905)
- [Diethylnitrosamine co-treated with Clofibric Acid] affects the expression of HTATIP2 mRNA (PMID 17602206)
- [indole-3-carbinol co-treated with Diethylnitrosamine] results in increased expression of HTATIP2 mRNA (PMID 22129741)
- [Diethylnitrosamine co-treated with Clofibric Acid] affects the expression of HTRA2 mRNA (PMID 17602206)
- [Diethylnitrosamine co-treated with kojic acid co-treated with Diethylnitrosamine] results in decreased expression of HYOU1 mRNA (PMID 18544905)
- [Diethylnitrosamine co-treated with beta-Naphthoflavone] results in increased expression of ICA1 mRNA (PMID 18164116)
- [Diethylnitrosamine co-treated with Thioacetamide] results in increased expression of ICA1 mRNA (PMID 28943392)
- [Diethylnitrosamine co-treated with beta-Naphthoflavone] results in decreased expression of ID4 mRNA (PMID 18164116)
- [Diethylnitrosamine co-treated with beta-Naphthoflavone] results in increased expression of IDI1 mRNA (PMID 18164116)
- [Diethylnitrosamine co-treated with caffeic acid phenethyl ester] results in decreased expression of IDO1 mRNA (PMID 20360939)
- [Diethylnitrosamine co-treated with beta-Naphthoflavone] results in decreased expression of IER5 mRNA (PMID 18164116)
- [Diethylnitrosamine co-treated with Clofibric Acid] affects the expression of IFI27 mRNA (PMID 17602206)
- [Diethylnitrosamine co-treated with Thioacetamide] results in increased expression of IFITM2 mRNA (PMID 28943392)
- IFNA1 protein inhibits the reaction [Diethylnitrosamine results in increased expression of TGFB1 mRNA] (PMID 18665156)
- IFNA1 protein inhibits the reaction [Diethylnitrosamine results in increased expression of TIMP1 mRNA] (PMID 18665156)
- IFNA2 protein affects the reaction [[Diethylnitrosamine co-treated with 2-Acetylaminofluorene] affects the expression of TP53 protein] (PMID 11915028)
- IFNA2 protein promotes the reaction [[2-Acetylaminofluorene co-treated with Diethylnitrosamine] results in increased expression of TGFB1 protein] (PMID 15368444)
- IFNA2 protein promotes the reaction [[2-Acetylaminofluorene co-treated with Diethylnitrosamine] results in increased phosphorylation of SMAD2 protein] (PMID 15368444)
- IFNA2 protein promotes the reaction [[2-Acetylaminofluorene co-treated with Diethylnitrosamine] results in increased phosphorylation of SMAD3 protein] (PMID 15368444)
- 2-Acetylaminofluorene inhibits the reaction [[Diethylnitrosamine co-treated with Methylnitrosourea co-treated with Butylhydroxybutylnitrosamine co-treated with diisopropanolnitrosamine co-treated with 1,2-Dimethylhydrazine] results in decreased expression of IFNG protein] (PMID 14736494)
- [Diethylnitrosamine co-treated with Methylnitrosourea co-treated with Butylhydroxybutylnitrosamine co-treated with diisopropanolnitrosamine co-treated with 1,2-Dimethylhydrazine] results in decreased expression of IFNG protein (PMID 14736494)
- [Diethylnitrosamine co-treated with caffeic acid phenethyl ester] results in decreased expression of IGBP1 mRNA (PMID 20360939)
- [Diethylnitrosamine co-treated with beta-Naphthoflavone] results in decreased expression of IGF1 mRNA (PMID 18164116)
- [Diethylnitrosamine co-treated with Clofibric Acid] affects the expression of IGF1 mRNA (PMID 17602206)
- [Diethylnitrosamine co-treated with Thioacetamide] results in decreased expression of IGF1 mRNA (PMID 28943392)
- [Mastic Resin co-treated with Diethylnitrosamine] results in decreased expression of IGF1R mRNA (PMID 18977376)
- [Diethylnitrosamine co-treated with kojic acid co-treated with Diethylnitrosamine] results in decreased expression of IGF2R mRNA (PMID 18544905)
- [Diethylnitrosamine co-treated with Thioacetamide] results in decreased expression of IGFALS mRNA (PMID 28943392)
- Acetylcysteine inhibits the reaction [[indole-3-carbinol co-treated with Diethylnitrosamine] results in increased expression of IGFBP1 mRNA] (PMID 22129741)
- [indole-3-carbinol co-treated with Diethylnitrosamine] results in increased expression of IGFBP1 mRNA (PMID 22129741)
- [Diethylnitrosamine co-treated with beta-Naphthoflavone] results in decreased expression of IGFBP2 mRNA (PMID 18164116)
- [Diethylnitrosamine co-treated with Clofibric Acid] affects the expression of IGFBP3 mRNA (PMID 17602206)
- [Diethylnitrosamine co-treated with Phenobarbital] results in increased expression of IGFBP3 mRNA (PMID 25374375)
- [Diethylnitrosamine co-treated with Phenobarbital] results in increased methylation of IGFBP3 promoter (PMID 25374375)
- [Diethylnitrosamine co-treated with Clofibric Acid] affects the expression of IGSF11 mRNA (PMID 17602206)
- [Diethylnitrosamine co-treated with beta-Naphthoflavone] results in decreased expression of IGTP mRNA (PMID 18164116)
- [Diethylnitrosamine co-treated with beta-Naphthoflavone] results in increased expression of IHH mRNA (PMID 18164116)
- [indole-3-carbinol co-treated with Diethylnitrosamine] results in increased expression of IKZF1 mRNA (PMID 22129741)
- [Diethylnitrosamine co-treated with beta-Naphthoflavone] results in decreased expression of IL12A mRNA (PMID 18164116)
- [indole-3-carbinol co-treated with Diethylnitrosamine co-treated with Acetylcysteine] results in decreased expression of IL17D mRNA (PMID 22129741)
- alogliptin inhibits the reaction [[Diethylnitrosamine co-treated with Carbon Tetrachloride] results in increased expression of IL1A protein] (PMID 33840231)
- alogliptin promotes the reaction [taxifolin inhibits the reaction [[Diethylnitrosamine co-treated with Carbon Tetrachloride] results in increased expression of IL1A protein]] (PMID 33840231)
- [Diethylnitrosamine co-treated with Carbon Tetrachloride] results in increased expression of IL1A protein (PMID 33840231)
- [Diethylnitrosamine co-treated with kojic acid] results in decreased expression of IL1A mRNA (PMID 18544905)
- [Iron co-treated with Diethylnitrosamine co-treated with Copper] results in increased expression of IL1A mRNA (PMID 20302851)
- [Iron co-treated with Diethylnitrosamine] results in increased expression of IL1A mRNA (PMID 20302851)
- [isoquercitrin co-treated with Diethylnitrosamine co-treated with beta-Naphthoflavone] results in decreased expression of IL1A mRNA (PMID 21295105)
- taxifolin inhibits the reaction [[Diethylnitrosamine co-treated with Carbon Tetrachloride] results in increased expression of IL1A protein] (PMID 33840231)
- taxifolin promotes the reaction [alogliptin inhibits the reaction [[Diethylnitrosamine co-treated with Carbon Tetrachloride] results in increased expression of IL1A protein]] (PMID 33840231)
- [Diethylnitrosamine co-treated with caffeic acid phenethyl ester] results in decreased expression of IL1B mRNA (PMID 20360939)
- [Diethylnitrosamine co-treated with kojic acid] results in decreased expression of IL1B mRNA (PMID 18544905)
- [Diethylnitrosamine co-treated with Thioacetamide co-treated with Thioctic Acid] results in increased expression of IL1B mRNA (PMID 23830814)
- [Diethylnitrosamine co-treated with Thioacetamide] results in increased expression of IL1B mRNA (PMID 23830814)
- juzentaihoto inhibits the reaction [Diethylnitrosamine results in increased expression of IL1B protein] (PMID 18785209)
- [Phenobarbital co-treated with Diethylnitrosamine] results in increased expression of IL1B protein (PMID 35113675)
- piperlongumine inhibits the reaction [[Phenobarbital co-treated with Diethylnitrosamine] results in increased expression of IL1B protein] (PMID 35113675)
- [Diethylnitrosamine co-treated with beta-Naphthoflavone] results in increased expression of IL1R1 mRNA (PMID 18164116)
- [Diethylnitrosamine co-treated with Methylnitrosourea co-treated with Butylhydroxybutylnitrosamine co-treated with diisopropanolnitrosamine co-treated with 1,2-Dimethylhydrazine] results in decreased expression of IL2 protein (PMID 14736494)
- [Diethylnitrosamine co-treated with beta-Naphthoflavone] results in increased expression of IL2RB mRNA (PMID 18164116)
- [Diethylnitrosamine co-treated with Thioacetamide co-treated with Thioctic Acid] results in increased expression of IL4 mRNA (PMID 23830814)
- chrysin inhibits the reaction [[Diethylnitrosamine co-treated with ferric nitrilotriacetate] results in increased expression of IL6 protein] (PMID 23194824)
- [Diethylnitrosamine co-treated with beta-Naphthoflavone] results in increased expression of IL6 mRNA (PMID 21295105)
- [Diethylnitrosamine co-treated with ferric nitrilotriacetate] results in increased expression of IL6 protein (PMID 23194824)
- [Diethylnitrosamine co-treated with Phenobarbital] results in increased expression of IL6 protein (PMID 28414157)
- [Iron co-treated with Diethylnitrosamine co-treated with Copper] results in decreased expression of IL6 mRNA (PMID 20302851)
- [Iron co-treated with Diethylnitrosamine] results in decreased expression of IL6 mRNA (PMID 20302851)
- juzentaihoto inhibits the reaction [Diethylnitrosamine results in increased expression of IL6 protein] (PMID 18785209)
- myrrh resin analog inhibits the reaction [[Diethylnitrosamine co-treated with Phenobarbital] results in increased expression of IL6 protein] (PMID 28414157)
- Plant Extracts inhibits the reaction [[Diethylnitrosamine co-treated with Phenobarbital] results in increased expression of IL6 protein] (PMID 28414157)
- Plant Extracts inhibits the reaction [Diethylnitrosamine results in increased expression of IL6 protein] (PMID 28804948)
- [Diethylnitrosamine co-treated with Phenobarbital] results in increased expression of ILKAP mRNA (PMID 25374375)
- [Diethylnitrosamine co-treated with Phenobarbital] results in increased methylation of ILKAP promoter (PMID 25374375)
- [Diethylnitrosamine co-treated with Clofibric Acid] affects the expression of IMP4 mRNA (PMID 17602206)
- [Diethylnitrosamine co-treated with Thioacetamide] results in increased expression of IMPDH1 mRNA (PMID 28943392)
- [Diethylnitrosamine co-treated with Thioacetamide] results in decreased expression of INHBA mRNA (PMID 28943392)
- [Diethylnitrosamine co-treated with beta-Naphthoflavone] results in increased expression of INHBB mRNA (PMID 18164116)
- [Diethylnitrosamine co-treated with Clofibric Acid] affects the expression of INHBC mRNA (PMID 17602206)
- [Diethylnitrosamine co-treated with Clofibric Acid] affects the expression of INPP5A mRNA (PMID 17602206)
- [indole-3-carbinol co-treated with Diethylnitrosamine co-treated with Acetylcysteine] results in decreased expression of INSIG1 mRNA (PMID 22129741)
- [Diethylnitrosamine co-treated with beta-Naphthoflavone] results in decreased expression of INSIG2 mRNA (PMID 18164116)
- [Diethylnitrosamine co-treated with Clofibric Acid] affects the expression of INSIG2 mRNA (PMID 17602206)
- [Diethylnitrosamine co-treated with Thioacetamide] results in decreased expression of INSIG2 mRNA (PMID 28943392)
- [Diethylnitrosamine co-treated with caffeic acid phenethyl ester] results in increased expression of INSRR mRNA (PMID 20360939)
- caffeic acid phenethyl ester inhibits the reaction [Diethylnitrosamine results in increased expression of IP6K2 mRNA] (PMID 20360939)
- [Diethylnitrosamine co-treated with beta-Naphthoflavone] results in decreased expression of IRF1 mRNA (PMID 18164116)
- [indole-3-carbinol co-treated with Diethylnitrosamine co-treated with Acetylcysteine] results in decreased expression of IRF1 mRNA (PMID 22129741)
- [Diethylnitrosamine co-treated with beta-Naphthoflavone] results in increased expression of IRF7 mRNA (PMID 18164116)
- [Diethylnitrosamine co-treated with beta-Naphthoflavone] results in decreased expression of IRS2 mRNA (PMID 18164116)
- [indole-3-carbinol co-treated with Diethylnitrosamine co-treated with Acetylcysteine] results in decreased expression of IRS2 mRNA (PMID 22129741)
- [Diethylnitrosamine co-treated with Clofibric Acid] affects the expression of IRS3 mRNA (PMID 17602206)
- [indole-3-carbinol co-treated with Diethylnitrosamine co-treated with Acetylcysteine] results in decreased expression of IRS3 mRNA (PMID 22129741)
- [Diethylnitrosamine co-treated with beta-Naphthoflavone] results in increased expression of ISG20 mRNA (PMID 18164116)
- Dahuang Zhechong pill inhibits the reaction [Diethylnitrosamine results in increased expression of ITGA4 protein] (PMID 36731809)
- Dahuang Zhechong pill inhibits the reaction [Diethylnitrosamine results in increased expression of ITGA6 protein] (PMID 36731809)
- [Diethylnitrosamine co-treated with beta-Naphthoflavone] results in increased expression of ITGA8 mRNA (PMID 18164116)
- [Diethylnitrosamine co-treated with Phenobarbital] results in decreased methylation of ITGA8 promoter (PMID 25374375)
- [Diethylnitrosamine co-treated with Phenobarbital] results in increased expression of ITGA8 mRNA (PMID 25374375)
- [Diethylnitrosamine co-treated with Phenobarbital] results in increased expression of ITGB1 mRNA (PMID 25374375)
- [Diethylnitrosamine co-treated with Phenobarbital] results in increased methylation of ITGB1 promoter (PMID 25374375)
- [Diethylnitrosamine co-treated with beta-Naphthoflavone] results in increased expression of ITGB6 mRNA (PMID 18164116)
- [Diethylnitrosamine co-treated with Thioacetamide] results in decreased expression of ITIH1 mRNA (PMID 28943392)
- [Diethylnitrosamine co-treated with Thioacetamide] results in decreased expression of ITIH3 mRNA (PMID 28943392)
- [Diethylnitrosamine co-treated with beta-Naphthoflavone] results in decreased expression of ITPKB mRNA (PMID 18164116)
- [Diethylnitrosamine co-treated with beta-Naphthoflavone] results in increased expression of ITPKB mRNA (PMID 18164116)
- [Diethylnitrosamine co-treated with beta-Naphthoflavone] results in increased expression of JAM2 mRNA (PMID 18164116)
- [Diethylnitrosamine co-treated with Clofibric Acid] affects the expression of JPT1 mRNA (PMID 17602206)
- [2-Acetylaminofluorene co-treated with Diethylnitrosamine] results in increased expression of JUN protein (PMID 17696247)
- Drugs, Chinese Herbal inhibits the reaction [[2-Acetylaminofluorene co-treated with Diethylnitrosamine] results in increased expression of JUN protein] (PMID 17696247)
- [indole-3-carbinol co-treated with Diethylnitrosamine] results in increased expression of JUN mRNA (PMID 22129741)
- pyrazolanthrone inhibits the reaction [Diethylnitrosamine results in increased phosphorylation of JUN protein] (PMID 19418558)
- [indole-3-carbinol co-treated with Diethylnitrosamine co-treated with Acetylcysteine] results in decreased expression of KA11 mRNA (PMID 22129741)
- [Diethylnitrosamine co-treated with beta-Naphthoflavone] results in increased expression of KALRN mRNA (PMID 18164116)
- [Diethylnitrosamine co-treated with caffeic acid phenethyl ester] results in decreased expression of KALRN mRNA (PMID 20360939)
- [Diethylnitrosamine co-treated with beta-Naphthoflavone] results in decreased expression of KANK1 mRNA (PMID 18164116)
- [Diethylnitrosamine co-treated with beta-Naphthoflavone] results in increased expression of KCNA2 mRNA (PMID 18164116)
- caffeic acid phenethyl ester inhibits the reaction [Diethylnitrosamine results in increased expression of KCNG3 mRNA] (PMID 20360939)
- [Diethylnitrosamine co-treated with caffeic acid phenethyl ester] results in decreased expression of KCNH5 mRNA (PMID 20360939)
- [indole-3-carbinol co-treated with Diethylnitrosamine co-treated with Acetylcysteine] results in decreased expression of KCNH5 mRNA (PMID 22129741)
- [Diethylnitrosamine co-treated with caffeic acid phenethyl ester] results in increased expression of KCNJ2 mRNA (PMID 20360939)
- [Diethylnitrosamine co-treated with caffeic acid phenethyl ester] results in decreased expression of KCNMB2 mRNA (PMID 20360939)
- [Clofibric Acid co-treated with Diethylnitrosamine] results in decreased expression of KCNN2 mRNA (PMID 15833021)
- [Diethylnitrosamine co-treated with caffeic acid phenethyl ester] results in decreased expression of KCNQ2 mRNA (PMID 20360939)
- [indole-3-carbinol co-treated with Diethylnitrosamine co-treated with Acetylcysteine] results in decreased expression of KCNQ5 mRNA (PMID 22129741)
- [Diethylnitrosamine co-treated with beta-Naphthoflavone] results in decreased expression of KCNT2 mRNA (PMID 18164116)
- [indole-3-carbinol co-treated with Diethylnitrosamine] results in increased expression of KCTD12 mRNA (PMID 22129741)
- [indole-3-carbinol co-treated with Diethylnitrosamine co-treated with Acetylcysteine] results in decreased expression of KCTD4 mRNA (PMID 22129741)
- [indole-3-carbinol co-treated with Diethylnitrosamine] results in increased expression of KCTD4 mRNA (PMID 22129741)
- [Diethylnitrosamine co-treated with Clofibric Acid] affects the expression of KCTD6 mRNA (PMID 17602206)
- [Diethylnitrosamine co-treated with Phenobarbital] results in increased expression of KCTD6 mRNA (PMID 25374375)
- [Diethylnitrosamine co-treated with Phenobarbital] results in increased methylation of KCTD6 promoter (PMID 25374375)
- [Diethylnitrosamine co-treated with Clofibric Acid] affects the expression of KDR mRNA (PMID 17602206)
- [Diethylnitrosamine co-treated with Clofibric Acid] affects the expression of KEAP1 mRNA (PMID 17602206)
- [Diethylnitrosamine co-treated with Thioacetamide] results in decreased expression of KHK mRNA (PMID 28943392)
- [Diethylnitrosamine co-treated with beta-Naphthoflavone] results in increased expression of KIF12 mRNA (PMID 18164116)
- [Diethylnitrosamine co-treated with Thioacetamide] results in increased expression of KIF12 mRNA (PMID 28943392)
- [Diethylnitrosamine co-treated with beta-Naphthoflavone] results in increased expression of KIF22 mRNA (PMID 18164116)
- [indole-3-carbinol co-treated with Diethylnitrosamine] results in increased expression of KIF26B mRNA (PMID 22129741)
- [indole-3-carbinol co-treated with Diethylnitrosamine] results in increased expression of KIF2A mRNA (PMID 22129741)
- [Diethylnitrosamine co-treated with beta-Naphthoflavone] results in increased expression of KIF4 mRNA (PMID 18164116)
- caffeic acid phenethyl ester inhibits the reaction [Diethylnitrosamine results in increased expression of KIF6 mRNA] (PMID 20360939)
- [indole-3-carbinol co-treated with Diethylnitrosamine] results in increased expression of KIFC3 mRNA (PMID 22129741)
- [indole-3-carbinol co-treated with Diethylnitrosamine] results in increased expression of KIRREL1 mRNA (PMID 22129741)
- [Diethylnitrosamine co-treated with Clofibric Acid] affects the expression of KLF3 mRNA (PMID 17602206)
- [Diethylnitrosamine co-treated with Thioacetamide] results in increased expression of KLF6 mRNA (PMID 28943392)
- [Diethylnitrosamine co-treated with caffeic acid phenethyl ester] results in decreased expression of KLHL17 mRNA (PMID 20360939)
- [indole-3-carbinol co-treated with Diethylnitrosamine] results in increased expression of KLHL23 mRNA (PMID 22129741)
- [indole-3-carbinol co-treated with Diethylnitrosamine] results in increased expression of KLHL4 mRNA (PMID 22129741)
- [Diethylnitrosamine co-treated with caffeic acid phenethyl ester] results in decreased expression of KLRE1 mRNA (PMID 20360939)
- [Diethylnitrosamine co-treated with beta-Naphthoflavone] results in increased expression of KNSTRN mRNA (PMID 18164116)
- [indole-3-carbinol co-treated with Diethylnitrosamine] results in increased expression of KNSTRN mRNA (PMID 22129741)
- [Diethylnitrosamine co-treated with Clofibric Acid] affects the expression of KPNA2 mRNA (PMID 17602206)
- [indole-3-carbinol co-treated with Diethylnitrosamine co-treated with Acetylcysteine] results in decreased expression of KREMEN2 mRNA (PMID 22129741)
- [Diethylnitrosamine co-treated with Phenobarbital] results in increased expression of KRT13 protein (PMID 20935162)
- [Diethylnitrosamine co-treated with beta-Naphthoflavone] results in decreased expression of KRT14 mRNA (PMID 18164116)
- [Diethylnitrosamine co-treated with Phenobarbital] results in increased expression of KRT14 protein (PMID 20935162)
- [Phenobarbital co-treated with Diethylnitrosamine] results in increased expression of KRT17 protein (PMID 20935162)
- [Diethylnitrosamine co-treated with Phenobarbital] results in increased expression of KRT18 mRNA (PMID 19409407)
- [Diethylnitrosamine co-treated with Phenobarbital] results in increased expression of KRT18 protein (PMID 19409407)
- [Diethylnitrosamine co-treated with Thioacetamide] results in increased expression of KRT18 mRNA (PMID 28943392)
- [Phenobarbital co-treated with Diethylnitrosamine] results in increased expression of KRT18 protein (PMID 20935162)
- [Diethylnitrosamine co-treated with beta-Naphthoflavone] results in increased expression of KRT19 mRNA (PMID 18164116)
- [Diethylnitrosamine co-treated with Thioacetamide] results in increased expression of KRT19 mRNA (PMID 28943392)
- [Phenobarbital co-treated with Diethylnitrosamine] results in increased expression of KRT19 protein (PMID 20935162)
- [Diethylnitrosamine co-treated with beta-Naphthoflavone] results in increased expression of KRT20 mRNA (PMID 18164116)
- [Diethylnitrosamine co-treated with beta-Naphthoflavone] results in decreased expression of KRT23 mRNA (PMID 18164116)
- [indole-3-carbinol co-treated with Diethylnitrosamine] results in increased expression of KRT35 mRNA (PMID 22129741)
- [indole-3-carbinol co-treated with Diethylnitrosamine] results in increased expression of KRT4 mRNA (PMID 22129741)
- [Phenobarbital co-treated with Diethylnitrosamine] results in increased expression of KRT5 protein (PMID 20935162)
- [2-Acetylaminofluorene co-treated with Diethylnitrosamine] results in increased expression of KRT8 mRNA (PMID 16158176)
- [Diethylnitrosamine co-treated with 2-Acetylaminofluorene] results in increased expression of KRT8 mRNA (PMID 14656948)
- [Diethylnitrosamine co-treated with Phenobarbital] results in increased expression of and results in increased phosphorylation of KRT8 protein (PMID 19409407)
- [Diethylnitrosamine co-treated with Phenobarbital] results in increased expression of KRT8 mRNA (PMID 19409407)
- [Diethylnitrosamine co-treated with Thioacetamide] results in increased expression of KRT8 mRNA (PMID 28943392)
- [Phenobarbital co-treated with Diethylnitrosamine] results in increased expression of KRT8 protein (PMID 20935162)
- [Diethylnitrosamine co-treated with Thioacetamide] results in increased expression of KRT8-PS1 mRNA (PMID 28943392)
- [indole-3-carbinol co-treated with Diethylnitrosamine co-treated with Acetylcysteine] results in decreased expression of KRTAP21-2 mRNA (PMID 22129741)
- [indole-3-carbinol co-treated with Diethylnitrosamine co-treated with Acetylcysteine] results in decreased expression of KRTAP4-13 mRNA (PMID 22129741)
- [Diethylnitrosamine co-treated with Clofibric Acid] affects the expression of KRTCAP2 mRNA (PMID 17602206)
- [Diethylnitrosamine co-treated with beta-Naphthoflavone] results in decreased expression of KYNU mRNA (PMID 18164116)
- [Diethylnitrosamine co-treated with Thioacetamide] results in decreased expression of KYNU mRNA (PMID 28943392)
- [Diethylnitrosamine co-treated with Clofibric Acid] affects the expression of LACTB2 mRNA (PMID 17602206)
- [Diethylnitrosamine co-treated with caffeic acid phenethyl ester] results in decreased expression of LALBA mRNA (PMID 20360939)
- [indole-3-carbinol co-treated with Diethylnitrosamine] results in increased expression of LAMA3 mRNA (PMID 22129741)
- [Diethylnitrosamine co-treated with beta-Naphthoflavone] results in increased expression of LAMA5 mRNA (PMID 18164116)
- [indole-3-carbinol co-treated with Diethylnitrosamine] results in increased expression of LAMC2 mRNA (PMID 22129741)
- [Diethylnitrosamine co-treated with Clofibric Acid] affects the expression of LAMP2 mRNA (PMID 17602206)
- [Diethylnitrosamine co-treated with Clofibric Acid] affects the expression of LANCL1 mRNA (PMID 17602206)
- [Diethylnitrosamine co-treated with Phenobarbital] results in decreased expression of LARGE1 mRNA (PMID 25374375)
- [Diethylnitrosamine co-treated with Phenobarbital] results in decreased methylation of LARGE1 promoter (PMID 25374375)
- [indole-3-carbinol co-treated with Diethylnitrosamine] results in increased expression of LAYN mRNA (PMID 22129741)
- [Diethylnitrosamine co-treated with beta-Naphthoflavone] results in increased expression of LBP mRNA (PMID 18164116)
- [Diethylnitrosamine co-treated with Thioacetamide] results in increased expression of LCN2 mRNA (PMID 28943392)
- [Diethylnitrosamine co-treated with Thioacetamide] results in decreased expression of LECT2 mRNA (PMID 28943392)
- [Diethylnitrosamine co-treated with beta-Naphthoflavone] results in decreased expression of LEPR mRNA (PMID 18164116)
- [Diethylnitrosamine co-treated with Clofibric Acid] affects the expression of LEPR mRNA (PMID 17602206)
- [Diethylnitrosamine co-treated with caffeic acid phenethyl ester] results in decreased expression of LEPROT mRNA (PMID 20360939)
- [Diethylnitrosamine co-treated with beta-Naphthoflavone] results in increased expression of LGALS1 mRNA (PMID 18164116)
- [Diethylnitrosamine co-treated with beta-Naphthoflavone] results in increased expression of LGALS2 mRNA (PMID 18164116)
- [Diethylnitrosamine co-treated with Thioacetamide] results in increased expression of LGALS3 mRNA (PMID 28943392)
- [Diethylnitrosamine co-treated with beta-Naphthoflavone] results in increased expression of LGALS3BP mRNA (PMID 18164116)
- [Diethylnitrosamine co-treated with Thioacetamide] results in increased expression of LGALS3BP mRNA (PMID 28943392)
- [indole-3-carbinol co-treated with Diethylnitrosamine co-treated with Acetylcysteine] results in decreased expression of LGALSL mRNA (PMID 22129741)
- [Diethylnitrosamine co-treated with caffeic acid phenethyl ester] results in decreased expression of LGI1 mRNA (PMID 20360939)
- [Diethylnitrosamine co-treated with Thioacetamide] results in increased expression of LGMN mRNA (PMID 28943392)
- [indole-3-carbinol co-treated with Diethylnitrosamine co-treated with Acetylcysteine] results in decreased expression of LHX8 mRNA (PMID 22129741)
- [indole-3-carbinol co-treated with Diethylnitrosamine co-treated with Acetylcysteine] results in decreased expression of LILRB3 mRNA (PMID 22129741)
- [Diethylnitrosamine co-treated with Phenobarbital] results in increased expression of LIN37 mRNA (PMID 25374375)
- [Diethylnitrosamine co-treated with Phenobarbital] results in increased methylation of LIN37 promoter (PMID 25374375)
- [Diethylnitrosamine co-treated with Clofibric Acid] affects the expression of LIP1 mRNA (PMID 17602206)
- [Diethylnitrosamine co-treated with Thioacetamide] results in decreased expression of LIPC mRNA (PMID 28943392)
- [indole-3-carbinol co-treated with Diethylnitrosamine] results in increased expression of LIPI mRNA (PMID 22129741)
- [Diethylnitrosamine co-treated with Clofibric Acid] affects the expression of LMBRD1 mRNA (PMID 17602206)
- [Diethylnitrosamine co-treated with caffeic acid phenethyl ester] results in decreased expression of LMNA mRNA (PMID 20360939)
- [Diethylnitrosamine co-treated with beta-Naphthoflavone] results in increased expression of LMO7 mRNA (PMID 18164116)
